RHEA:85187: 7-iminomethyladenylyl-7-carbaguanine = 7-cyano-7-carbaguanine + AMP + H(+) (part 2 of 3)

Left side:
- 7-iminomethyladenylyl-7-carbaguanine [7-iminomethyladenylyl-7-carbaguanine(1−)]: CHEBI:234257; formula C17H18N10O8P, charge -1; SMILES N=C(OP(=O)([O-])OC[C@H]1O[C@@H](n2cnc3c(N)ncnc32)[C@H](O)[C@@H]1O)c1c[nH]c2nc(N)[nH]c(=O)c12
Right side:
- 7-cyano-7-carbaguanine [7-cyano-7-deazaguanine]: CHEBI:45075; formula C7H5N5O, charge 0; SMILES N#Cc1c[nH]c2nc(N)[nH]c(=O)c12
- AMP [adenosine 5'-monophosphate(2−)]: CHEBI:456215; formula C10H12N5O7P, charge -2; SMILES Nc1ncnc2c1ncn2[C@@H]1O[C@H](COP(=O)([O-])[O-])[C@@H](O)[C@H]1O
- H(+) [hydron]: CHEBI:15378; formula H, charge 1; SMILES [H+]
Reaction SMILES (left to right): N=C(OP(=O)([O-])OC[C@H]1O[C@@H](N2/C=N\C3=C2N=CN=C3N)[C@H](O)[C@@H]1O)C1=CNC2=C1C(=O)N/C(N)=N\2>>N#CC1=CNC2=C1C(=O)NC(N)=N2.NC1=NC=NC2=C1N=CN2[C@@H]1O[C@H](COP(=O)([O-])[O-])[C@@H](O)[C@H]1O.[H+]
Status: approved, chemically balanced.
Cross-references: MetaCyc RXN-25374
Comment: RHEA:85187 part of RHEA:27982

- Escherichia coli O1:K1 / APEC: queC, 7-cyano-7-deazaguanine synthase (A1A8B3; physiological direction left-to-right; by sequence model)
- Escherichia coli O45:K1 (strain S88 / ExPEC): queC, 7-cyano-7-deazaguanine synthase (B7MDA3; physiological direction left-to-right; by sequence model)
- Escherichia coli O6:H1 (strain CFT073 / ATCC 700928 / UPEC): queC, 7-cyano-7-deazaguanine synthase (Q8FKA4; physiological direction left-to-right; by sequence model)
- Escherichia coli O6:K15:H31 (strain 536 / UPEC): queC, 7-cyano-7-deazaguanine synthase (Q0TKJ7; physiological direction left-to-right; by sequence model)
- Escherichia coli O7:K1 (strain IAI39 / ExPEC): queC, 7-cyano-7-deazaguanine synthase (B7NJ50; physiological direction left-to-right; by sequence model)
- Escherichia coli O8 (strain IAI1): queC, 7-cyano-7-deazaguanine synthase (B7M3T7; physiological direction left-to-right; by sequence model)
- Escherichia coli O81 (strain ED1a): queC, 7-cyano-7-deazaguanine synthase (B7MQG0; physiological direction left-to-right; by sequence model)
- Escherichia coli O9:H4 (strain HS): queC, 7-cyano-7-deazaguanine synthase (A7ZXA2; physiological direction left-to-right; by sequence model)
- Escherichia fergusonii (strain ATCC 35469 / DSM 13698 / CCUG 18766 / IAM 14443 / JCM 21226 / LMG 7866 / NBRC 102419 / NCTC 12128 / CDC 0568-73): queC, 7-cyano-7-deazaguanine synthase (B7LMD5; physiological direction left-to-right; by sequence model)
- Exiguobacterium artemiae (strain DSM 17290 / CCUG 55495 / CIP 109462 / JCM 13490 / 255-15) (Exiguobacterium sibiricum): queC, 7-cyano-7-deazaguanine synthase (B1YFM6; physiological direction left-to-right; by sequence model)
- Exiguobacterium sp. (strain ATCC BAA-1283 / AT1b): queC, 7-cyano-7-deazaguanine synthase (C4L0V4; physiological direction left-to-right; by sequence model)
- Frankia casuarinae (strain DSM 45818 / CECT 9043 / HFP020203 / CcI3): queC, 7-cyano-7-deazaguanine synthase (Q2J7K8; physiological direction left-to-right; by sequence model)
- Geobacillus kaustophilus (strain HTA426): queC, 7-cyano-7-deazaguanine synthase (Q5L1C0; physiological direction left-to-right; by sequence model)
- Geobacillus sp. (strain WCH70): queC, 7-cyano-7-deazaguanine synthase (C5D7Y2; physiological direction left-to-right; by sequence model)
- Geobacillus thermodenitrificans (strain NG80-2): queC, 7-cyano-7-deazaguanine synthase (A4ILN7; physiological direction left-to-right; by sequence model)
- Geobacter metallireducens (strain ATCC 53774 / DSM 7210 / GS-15): queC, 7-cyano-7-deazaguanine synthase (Q39R35; physiological direction left-to-right; by sequence model)
- Geobacter sp. (strain M21): queC, 7-cyano-7-deazaguanine synthase (C6E7E7; physiological direction left-to-right; by sequence model)
- Geobacter sulfurreducens (strain ATCC 51573 / DSM 12127 / PCA): queC, 7-cyano-7-deazaguanine synthase (Q74FW9; physiological direction left-to-right; by sequence model)
- Geotalea daltonii (strain DSM 22248 / JCM 15807 / FRC-32) (Geobacter daltonii): queC, 7-cyano-7-deazaguanine synthase (B9M0M7; physiological direction left-to-right; by sequence model)
- Geotalea uraniireducens (strain Rf4) (Geobacter uraniireducens): queC, 7-cyano-7-deazaguanine synthase (A5G8S2; physiological direction left-to-right; by sequence model)
- Gillisella ampelina (strain ATCC BAA-846 / DSM 112012 / S4) (Agrobacterium vitis): queC, 7-cyano-7-deazaguanine synthase (B9JS46; physiological direction left-to-right; by sequence model)
- Glaesserella parasuis serovar 5 (strain SH0165) (Haemophilus parasuis): queC, 7-cyano-7-deazaguanine synthase (B8F6L5; physiological direction left-to-right; by sequence model)
- Gloeobacter violaceus (strain ATCC 29082 / PCC 7421): queC, 7-cyano-7-deazaguanine synthase (Q7NCE2; physiological direction left-to-right; by sequence model)
- Gloeothece citriformis (strain PCC 7424) (Cyanothece sp. (strain PCC 7424)): queC, 7-cyano-7-deazaguanine synthase (B7K7J4; physiological direction left-to-right; by sequence model)
- Gluconacetobacter diazotrophicus (strain ATCC 49037 / DSM 5601 / CCUG 37298 / CIP 103539 / LMG 7603 / PAl5): queC, 7-cyano-7-deazaguanine synthase (A9HRF6; physiological direction left-to-right; by sequence model)
- Gluconobacter oxydans (strain 621H) (Gluconobacter suboxydans): queC, 7-cyano-7-deazaguanine synthase (Q5FQR2; physiological direction left-to-right; by sequence model)
- Granulibacter bethesdensis (strain ATCC BAA-1260 / CGDNIH1): queC, 7-cyano-7-deazaguanine synthase (Q0BQ87; physiological direction left-to-right; by sequence model)
- Haemophilus ducreyi (strain 35000HP / ATCC 700724): queC, 7-cyano-7-deazaguanine synthase (Q7VNH6; physiological direction left-to-right; by sequence model)
- Haemophilus influenzae (strain 86-028NP): queC, 7-cyano-7-deazaguanine synthase (Q4QLA8; physiological direction left-to-right; by sequence model)
- Haemophilus influenzae (strain ATCC 51907 / DSM 11121 / KW20 / Rd): queC, 7-cyano-7-deazaguanine synthase (P44124; physiological direction left-to-right; by sequence model)
- Haemophilus influenzae (strain PittEE): queC, 7-cyano-7-deazaguanine synthase (A5UCR9; physiological direction left-to-right; by sequence model)
- Hahella chejuensis (strain KCTC 2396): queC, 7-cyano-7-deazaguanine synthase (Q2S7U9; physiological direction left-to-right; by sequence model)
- Halalkalibacterium halodurans (strain ATCC BAA-125 / DSM 18197 / FERM 7344 / JCM 9153 / C-125) (Bacillus halodurans): queC, 7-cyano-7-deazaguanine synthase (Q9KAP3; physiological direction left-to-right; by sequence model)
- Haloarcula marismortui (strain ATCC 43049 / DSM 3752 / JCM 8966 / VKM B-1809) (Halobacterium marismortui): queC, 7-cyano-7-deazaguanine synthase (Q5V0E6; physiological direction left-to-right; by sequence model)
- Halobacterium salinarum (strain ATCC 29341 / DSM 671 / R1): queC, 7-cyano-7-deazaguanine synthase (B0R9W5; physiological direction left-to-right; by sequence model)
- Halobacterium salinarum (strain ATCC 700922 / JCM 11081 / NRC-1) (Halobacterium halobium): queC, 7-cyano-7-deazaguanine synthase (Q9HHN8; physiological direction left-to-right; by sequence model)
- Halorhodospira halophila (strain DSM 244 / SL1) (Ectothiorhodospira halophila (strain DSM 244 / SL1)): queC, 7-cyano-7-deazaguanine synthase (A1WY18; physiological direction left-to-right; by sequence model)
- Helicobacter acinonychis (strain Sheeba): queC, 7-cyano-7-deazaguanine synthase (Q17XR6; physiological direction left-to-right; by sequence model)
- Helicobacter pylori (strain ATCC 700392 / 26695) (Campylobacter pylori): queC, 7-cyano-7-deazaguanine synthase (O25356; physiological direction left-to-right; by sequence model)
- Helicobacter pylori (strain DSM 105292 / G27): queC, 7-cyano-7-deazaguanine synthase (B5Z711; physiological direction left-to-right; by sequence model)
- Helicobacter pylori (strain HPAG1): queC, 7-cyano-7-deazaguanine synthase (Q1CTN3; physiological direction left-to-right; by sequence model)
- Helicobacter pylori (strain J99 / ATCC 700824) (Campylobacter pylori J99): queC, 7-cyano-7-deazaguanine synthase (Q9ZLJ7; physiological direction left-to-right; by sequence model)
- Helicobacter pylori (strain P12): queC, 7-cyano-7-deazaguanine synthase (B6JLM6; physiological direction left-to-right; by sequence model)
- Helicobacter pylori (strain Shi470): queC, 7-cyano-7-deazaguanine synthase (B2UTI7; physiological direction left-to-right; by sequence model)
- Herminiimonas arsenicoxydans: queC, 7-cyano-7-deazaguanine synthase (A4G964; physiological direction left-to-right; by sequence model)
- Hydrogenovibrio crunogenus (strain DSM 25203 / XCL-2) (Thiomicrospira crunogena): queC, 7-cyano-7-deazaguanine synthase (Q31H76; physiological direction left-to-right; by sequence model)
- Hyphomonas neptunium (strain ATCC 15444): queC, 7-cyano-7-deazaguanine synthase (Q0C4T2; physiological direction left-to-right; by sequence model)
- Idiomarina loihiensis (strain ATCC BAA-735 / DSM 15497 / L2-TR): queC, 7-cyano-7-deazaguanine synthase (Q5QUZ6; physiological direction left-to-right; by sequence model)
- Janthinobacterium sp. (strain Marseille) (Minibacterium massiliensis): queC, 7-cyano-7-deazaguanine synthase (A6T2X9; physiological direction left-to-right; by sequence model)
- Kineococcus radiotolerans (strain ATCC BAA-149 / DSM 14245 / SRS30216): queC, 7-cyano-7-deazaguanine synthase (A6WGA4; physiological direction left-to-right; by sequence model)
- Klebsiella pneumoniae subsp. pneumoniae (strain ATCC 700721 / MGH 78578): queC, 7-cyano-7-deazaguanine synthase (A6T5I7; physiological direction left-to-right; by sequence model)
- Klebsiella variicola (strain 342) (Klebsiella pneumoniae): queC, 7-cyano-7-deazaguanine synthase (B5Y0T5; physiological direction left-to-right; by sequence model)
- Koribacter versatilis (strain Ellin345): queC, 7-cyano-7-deazaguanine synthase (Q1IHK6; physiological direction left-to-right; by sequence model)
- Laribacter hongkongensis (strain HLHK9): queC, 7-cyano-7-deazaguanine synthase (C1D6L0; physiological direction left-to-right; by sequence model)
- Lawsonia intracellularis (strain PHE/MN1-00): queC, 7-cyano-7-deazaguanine synthase (Q1MQ73; physiological direction left-to-right; by sequence model)
- Legionella pneumophila (strain Corby): queC, 7-cyano-7-deazaguanine synthase (A5II59; physiological direction left-to-right; by sequence model)
- Legionella pneumophila (strain Lens): queC, 7-cyano-7-deazaguanine synthase (Q5WSS7; physiological direction left-to-right; by sequence model)
- Legionella pneumophila (strain Paris): queC, 7-cyano-7-deazaguanine synthase (Q5X101; physiological direction left-to-right; by sequence model)
- Legionella pneumophila subsp. pneumophila (strain Philadelphia 1 / ATCC 33152 / DSM 7513): queC, 7-cyano-7-deazaguanine synthase (Q5ZRJ5; physiological direction left-to-right; by sequence model)
- Leptospira biflexa serovar Patoc (strain Patoc 1 / ATCC 23582 / Paris): queC, 7-cyano-7-deazaguanine synthase (B0SK77; physiological direction left-to-right; by sequence model)
- Leptospira biflexa serovar Patoc (strain Patoc 1 / Ames): queC, 7-cyano-7-deazaguanine synthase (B0S9S9; physiological direction left-to-right; by sequence model)
- Leptospira borgpetersenii serovar Hardjo-bovis (strain JB197): queC, 7-cyano-7-deazaguanine synthase (Q04PP1; physiological direction left-to-right; by sequence model)
- Leptospira borgpetersenii serovar Hardjo-bovis (strain L550): queC, 7-cyano-7-deazaguanine synthase (Q055M9; physiological direction left-to-right; by sequence model)
- Leptospira interrogans serogroup Icterohaemorrhagiae serovar Lai (strain 56601): queC, 7-cyano-7-deazaguanine synthase (Q8F964; physiological direction left-to-right; by sequence model)
- Leptospira interrogans serogroup Icterohaemorrhagiae serovar copenhageni (strain Fiocruz L1-130): queC, 7-cyano-7-deazaguanine synthase (Q72VK9; physiological direction left-to-right; by sequence model)
- Leptothrix cholodnii (strain ATCC 51168 / LMG 8142 / SP-6) (Leptothrix discophora (strain SP-6)): queC, 7-cyano-7-deazaguanine synthase (B1Y8J4; physiological direction left-to-right; by sequence model)
- Lysinibacillus sphaericus (strain C3-41): queC, 7-cyano-7-deazaguanine synthase (B1HPF6; physiological direction left-to-right; by sequence model)
- Magnetococcus marinus (strain ATCC BAA-1437 / JCM 17883 / MC-1): queC, 7-cyano-7-deazaguanine synthase (A0L4R8; physiological direction left-to-right; by sequence model)
- Mannheimia succiniciproducens (strain KCTC 0769BP / MBEL55E): queC, 7-cyano-7-deazaguanine synthase (Q65RE8; physiological direction left-to-right; by sequence model)
- Maricaulis maris (strain MCS10) (Caulobacter maris): queC, 7-cyano-7-deazaguanine synthase (Q0ARS7; physiological direction left-to-right; by sequence model)
- Marinobacter nauticus (strain ATCC 700491 / DSM 11845 / VT8) (Marinobacter aquaeolei): queC, 7-cyano-7-deazaguanine synthase (A1TWU4; physiological direction left-to-right; by sequence model)
- Marinomonas sp. (strain MWYL1): queC, 7-cyano-7-deazaguanine synthase (A6VX48; physiological direction left-to-right; by sequence model)
- Mesorhizobium japonicum (strain LMG 29417 / CECT 9101 / MAFF 303099) (Mesorhizobium loti (strain MAFF 303099)): queC2, 7-cyano-7-deazaguanine synthase 2 (Q98AM3; physiological direction left-to-right; by sequence model); queC1, 7-cyano-7-deazaguanine synthase 1 (Q98AZ0; physiological direction left-to-right; by sequence model)
- Methanobrevibacter smithii (strain ATCC 35061 / DSM 861 / OCM 144 / PS): queC, 7-cyano-7-deazaguanine synthase (A5ULR3; physiological direction left-to-right; by sequence model)
- Methanocaldococcus jannaschii (strain ATCC 43067 / DSM 2661 / JAL-1 / JCM 10045 / NBRC 100440) (Methanococcus jannaschii): queC, 7-cyano-7-deazaguanine synthase (Q58742; physiological direction left-to-right; by sequence model)
- Methanococcoides burtonii (strain DSM 6242 / NBRC 107633 / OCM 468 / ACE-M): queC, 7-cyano-7-deazaguanine synthase (Q12WI3; physiological direction left-to-right; by sequence model)
- Methanococcus aeolicus (strain ATCC BAA-1280 / DSM 17508 / OCM 812 / Nankai-3): queC, 7-cyano-7-deazaguanine synthase (A6UV33; physiological direction left-to-right; by sequence model)
- Methanococcus maripaludis (strain C5 / ATCC BAA-1333): queC, 7-cyano-7-deazaguanine synthase (A4FZY3; physiological direction left-to-right; by sequence model)
- Methanococcus maripaludis (strain C6 / ATCC BAA-1332): queC, 7-cyano-7-deazaguanine synthase (A9A873; physiological direction left-to-right; by sequence model)
- Methanococcus maripaludis (strain C7 / ATCC BAA-1331): queC, 7-cyano-7-deazaguanine synthase (A6VIL3; physiological direction left-to-right; by sequence model)
- Methanococcus maripaludis (strain DSM 14266 / JCM 13030 / NBRC 101832 / S2 / LL): queC, 7-cyano-7-deazaguanine synthase (Q6M0P3; physiological direction left-to-right; by sequence model)
- Methanococcus vannielii (strain ATCC 35089 / DSM 1224 / JCM 13029 / OCM 148 / SB): queC, 7-cyano-7-deazaguanine synthase (A6URL5; physiological direction left-to-right; by sequence model)
- Methanocorpusculum labreanum (strain ATCC 43576 / DSM 4855 / Z): queC, 7-cyano-7-deazaguanine synthase (A2STX4; physiological direction left-to-right; by sequence model)
- Methanoculleus marisnigri (strain ATCC 35101 / DSM 1498 / JR1): queC, 7-cyano-7-deazaguanine synthase (A3CXN3; physiological direction left-to-right; by sequence model)
- Methanopyrus kandleri (strain AV19 / DSM 6324 / JCM 9639 / NBRC 100938): queC, 7-cyano-7-deazaguanine synthase (Q8TWG9; physiological direction left-to-right; by sequence model)
- Methanoregula boonei (strain DSM 21154 / JCM 14090 / 6A8): queC, 7-cyano-7-deazaguanine synthase (A7I7A4; physiological direction left-to-right; by sequence model)
- Methanosarcina acetivorans (strain ATCC 35395 / DSM 2834 / JCM 12185 / C2A): queC, 7-cyano-7-deazaguanine synthase (Q8TIF3; physiological direction left-to-right; by sequence model)
- Methanosarcina barkeri (strain Fusaro / DSM 804): queC, 7-cyano-7-deazaguanine synthase (Q46G70; physiological direction left-to-right; by sequence model)
- Methanosarcina mazei (strain ATCC BAA-159 / DSM 3647 / Goe1 / Go1 / JCM 11833 / OCM 88) (Methanosarcina frisia): queC, 7-cyano-7-deazaguanine synthase (Q8PYU8; physiological direction left-to-right; by sequence model)
- Methanosphaera stadtmanae (strain ATCC 43021 / DSM 3091 / JCM 11832 / MCB-3): queC, 7-cyano-7-deazaguanine synthase (Q2NF51; physiological direction left-to-right; by sequence model)
- Methanosphaerula palustris (strain ATCC BAA-1556 / DSM 19958 / E1-9c): queC, 7-cyano-7-deazaguanine synthase (B8GJL3; physiological direction left-to-right; by sequence model)
- Methanospirillum hungatei JF-1 (strain ATCC 27890 / DSM 864 / NBRC 100397 / JF-1): queC, 7-cyano-7-deazaguanine synthase (Q2FS65; physiological direction left-to-right; by sequence model)
- Methanothermobacter thermautotrophicus (strain ATCC 29096 / DSM 1053 / JCM 10044 / NBRC 100330 / Delta H) (Methanobacterium thermoautotrophicum): queC, 7-cyano-7-deazaguanine synthase (O27180; physiological direction left-to-right; by sequence model)
- Methanothrix thermoacetophila (strain DSM 6194 / JCM 14653 / NBRC 101360 / PT) (Methanosaeta thermophila): queC, 7-cyano-7-deazaguanine synthase (A0B6A6; physiological direction left-to-right; by sequence model)
- Methylibium petroleiphilum (strain ATCC BAA-1232 / LMG 22953 / PM1): queC, 7-cyano-7-deazaguanine synthase (A2SCE3; physiological direction left-to-right; by sequence model)
- Methylobacillus flagellatus (strain ATCC 51484 / DSM 6875 / VKM B-1610 / KT): queC, 7-cyano-7-deazaguanine synthase (Q1GYT5; physiological direction left-to-right; by sequence model)
- Methylococcus capsulatus (strain ATCC 33009 / NCIMB 11132 / Bath): queC, 7-cyano-7-deazaguanine synthase (Q609K0; physiological direction left-to-right; by sequence model)
- Methylorubrum extorquens (strain CM4 / NCIMB 13688) (Methylobacterium extorquens): queC, 7-cyano-7-deazaguanine synthase (B7KR63; physiological direction left-to-right; by sequence model)
- Methylorubrum extorquens (strain PA1) (Methylobacterium extorquens): queC, 7-cyano-7-deazaguanine synthase (A9W222; physiological direction left-to-right; by sequence model)
- Microcystis aeruginosa (strain NIES-843 / IAM M-2473): queC, 7-cyano-7-deazaguanine synthase (B0JIA6; physiological direction left-to-right; by sequence model)
- Myxococcus xanthus (strain DK1622): queC, 7-cyano-7-deazaguanine synthase (Q1CYI2; physiological direction left-to-right; by sequence model)
- Nautilia profundicola (strain ATCC BAA-1463 / DSM 18972 / AmH): queC, 7-cyano-7-deazaguanine synthase (B9L986; physiological direction left-to-right; by sequence model)
- Neisseria gonorrhoeae (strain ATCC 700825 / FA 1090): queC, 7-cyano-7-deazaguanine synthase (Q5FA99; physiological direction left-to-right; by sequence model)
- Neisseria gonorrhoeae (strain NCCP11945): queC, 7-cyano-7-deazaguanine synthase (B4RQ61; physiological direction left-to-right; by sequence model)
- Neisseria meningitidis serogroup A / serotype 4A (strain DSM 15465 / Z2491): queC, 7-cyano-7-deazaguanine synthase (Q9JVT8; physiological direction left-to-right; by sequence model)
- Neisseria meningitidis serogroup B (strain ATCC BAA-335 / MC58): queC, 7-cyano-7-deazaguanine synthase (Q9K0Q9; physiological direction left-to-right; by sequence model)
- Neisseria meningitidis serogroup C (strain 053442): queC, 7-cyano-7-deazaguanine synthase (A9M1Y9; physiological direction left-to-right; by sequence model)
- Neisseria meningitidis serogroup C / serotype 2a (strain ATCC 700532 / DSM 15464 / FAM18): queC, 7-cyano-7-deazaguanine synthase (A1KSD4; physiological direction left-to-right; by sequence model)
- Nitratidesulfovibrio vulgaris (strain ATCC 29579 / DSM 644 / CCUG 34227 / NCIMB 8303 / VKM B-1760 / Hildenborough) (Desulfovibrio vulgaris): queC, 7-cyano-7-deazaguanine synthase (Q728E4; physiological direction left-to-right; by sequence model)
- Nitratidesulfovibrio vulgaris (strain DP4) (Desulfovibrio vulgaris): queC, 7-cyano-7-deazaguanine synthase (A1VB03; physiological direction left-to-right; by sequence model)
- Nitratiruptor sp. (strain SB155-2): queC, 7-cyano-7-deazaguanine synthase (A6Q342; physiological direction left-to-right; by sequence model)
- Nitrobacter hamburgensis (strain DSM 10229 / NCIMB 13809 / X14): queC, 7-cyano-7-deazaguanine synthase (Q1QM87; physiological direction left-to-right; by sequence model)
- Nitrobacter winogradskyi (strain ATCC 25391 / DSM 10237 / CIP 104748 / NCIMB 11846 / Nb-255): queC, 7-cyano-7-deazaguanine synthase (Q3SSM7; physiological direction left-to-right; by sequence model)
- Nitrosococcus oceani (strain ATCC 19707 / BCRC 17464 / JCM 30415 / NCIMB 11848 / C-107): queC, 7-cyano-7-deazaguanine synthase (Q3JER4; physiological direction left-to-right; by sequence model)
- Nitrosomonas europaea (strain ATCC 19718 / CIP 103999 / KCTC 2705 / NBRC 14298): queC, 7-cyano-7-deazaguanine synthase (Q82XN5; physiological direction left-to-right; by sequence model)
- Nitrosomonas eutropha (strain DSM 101675 / C91 / Nm57): queC, 7-cyano-7-deazaguanine synthase (Q0AJ94; physiological direction left-to-right; by sequence model)
- Nitrosospira multiformis (strain ATCC 25196 / NCIMB 11849 / C 71): queC, 7-cyano-7-deazaguanine synthase (Q2Y5H4; physiological direction left-to-right; by sequence model)
- Nostoc punctiforme (strain ATCC 29133 / PCC 73102): queC, 7-cyano-7-deazaguanine synthase (B2IUR7; physiological direction left-to-right; by sequence model)
- Nostoc sp. (strain PCC 7120 / SAG 25.82 / UTEX 2576): queC, 7-cyano-7-deazaguanine synthase (Q8YM45; physiological direction left-to-right; by sequence model)
- Novosphingobium aromaticivorans (strain ATCC 700278 / DSM 12444 / CCUG 56034 / CIP 105152 / NBRC 16084 / F199): queC, 7-cyano-7-deazaguanine synthase (Q2G3K1; physiological direction left-to-right; by sequence model)
- Oceanobacillus iheyensis (strain DSM 14371 / CIP 107618 / JCM 11309 / KCTC 3954 / HTE831): queC, 7-cyano-7-deazaguanine synthase (Q8ETE9; physiological direction left-to-right; by sequence model)
- Parabacteroides distasonis (strain ATCC 8503 / DSM 20701 / CIP 104284 / JCM 5825 / NCTC 11152): queC, 7-cyano-7-deazaguanine synthase (A6LIS9; physiological direction left-to-right; by sequence model)
- Paraburkholderia phymatum (strain DSM 17167 / CIP 108236 / LMG 21445 / STM815) (Burkholderia phymatum): queC, 7-cyano-7-deazaguanine synthase (B2JJV1; physiological direction left-to-right; by sequence model)
- Paraburkholderia phytofirmans (strain DSM 17436 / LMG 22146 / PsJN) (Burkholderia phytofirmans): queC, 7-cyano-7-deazaguanine synthase (B2T1L3; physiological direction left-to-right; by sequence model)
- Paraburkholderia xenovorans (strain LB400): queC, 7-cyano-7-deazaguanine synthase (Q146Z6; physiological direction left-to-right; by sequence model)
- Paracidovorax citrulli (strain AAC00-1) (Acidovorax citrulli): queC, 7-cyano-7-deazaguanine synthase (A1TIG3; physiological direction left-to-right; by sequence model)
- Paracoccus denitrificans (strain Pd 1222): queC, 7-cyano-7-deazaguanine synthase (A1B9Q5; physiological direction left-to-right; by sequence model)
- Paramagnetospirillum magneticum (strain ATCC 700264 / AMB-1) (Magnetospirillum magneticum): queC, 7-cyano-7-deazaguanine synthase (Q2W000; physiological direction left-to-right; by sequence model)
- Parasynechococcus marenigrum (strain WH8102): queC, 7-cyano-7-deazaguanine synthase (Q7U3K1; physiological direction left-to-right; by sequence model)
- Parvibaculum lavamentivorans (strain DS-1 / DSM 13023 / NCIMB 13966): queC, 7-cyano-7-deazaguanine synthase (A7HXX1; physiological direction left-to-right; by sequence model)
- Pasteurella multocida (strain Pm70): queC, 7-cyano-7-deazaguanine synthase (Q9CP69; physiological direction left-to-right; by sequence model)
- Pectobacterium atrosepticum (strain SCRI 1043 / ATCC BAA-672) (Erwinia carotovora subsp. atroseptica): queC, 7-cyano-7-deazaguanine synthase (Q6D820; physiological direction left-to-right; by sequence model)
- Pectobacterium carotovorum subsp. carotovorum (strain PC1): queC, 7-cyano-7-deazaguanine synthase (C6DB62; physiological direction left-to-right; by sequence model)
- Pelobacter propionicus (strain DSM 2379 / NBRC 103807 / OttBd1): queC, 7-cyano-7-deazaguanine synthase (A1ANI8; physiological direction left-to-right; by sequence model)
- Pelotomaculum thermopropionicum (strain DSM 13744 / JCM 10971 / SI): queC, 7-cyano-7-deazaguanine synthase (A5D2E1; physiological direction left-to-right; by sequence model)
- Persephonella marina (strain DSM 14350 / EX-H1): queC, 7-cyano-7-deazaguanine synthase (C0QST3; physiological direction left-to-right; by sequence model)
- Phocaeicola vulgatus (strain ATCC 8482 / DSM 1447 / JCM 5826 / CCUG 4940 / NBRC 14291 / NCTC 11154) (Bacteroides vulgatus): queC, 7-cyano-7-deazaguanine synthase (A6L2J2; physiological direction left-to-right; by sequence model)
- Photobacterium profundum (strain SS9): queC, 7-cyano-7-deazaguanine synthase (Q6LTJ7; physiological direction left-to-right; by sequence model)
- Photorhabdus laumondii subsp. laumondii (strain DSM 15139 / CIP 105565 / TT01) (Photorhabdus luminescens subsp. laumondii): queC, 7-cyano-7-deazaguanine synthase (Q7N0M0; physiological direction left-to-right; by sequence model)
- Picrophilus torridus (strain ATCC 700027 / DSM 9790 / JCM 10055 / NBRC 100828 / KAW 2/3): queC, 7-cyano-7-deazaguanine synthase (Q6KZF9; physiological direction left-to-right; by sequence model)
- Polaromonas naphthalenivorans (strain CJ2): queC, 7-cyano-7-deazaguanine synthase (A1VJX7; physiological direction left-to-right; by sequence model)
- Polaromonas sp. (strain JS666 / ATCC BAA-500): queC, 7-cyano-7-deazaguanine synthase (Q12FK2; physiological direction left-to-right; by sequence model)
- Polynucleobacter asymbioticus (strain DSM 18221 / CIP 109841 / QLW-P1DMWA-1) (Polynucleobacter necessarius subsp. asymbioticus): queC, 7-cyano-7-deazaguanine synthase (A4SVH9; physiological direction left-to-right; by sequence model)
- Porphyromonas gingivalis (strain ATCC 33277 / DSM 20709 / CIP 103683 / JCM 12257 / NCTC 11834 / 2561): queC, 7-cyano-7-deazaguanine synthase (B2RJS2; physiological direction left-to-right; by sequence model)
- Porphyromonas gingivalis (strain ATCC BAA-308 / W83): queC, 7-cyano-7-deazaguanine synthase (Q7MV08; physiological direction left-to-right; by sequence model)
- Prochlorococcus marinus (strain AS9601): queC, 7-cyano-7-deazaguanine synthase (A2BTS3; physiological direction left-to-right; by sequence model)
- Prochlorococcus marinus (strain MIT 9215): queC, 7-cyano-7-deazaguanine synthase (A8G7J6; physiological direction left-to-right; by sequence model)
- Prochlorococcus marinus (strain MIT 9301): queC, 7-cyano-7-deazaguanine synthase (A3PFI0; physiological direction left-to-right; by sequence model)
- Prochlorococcus marinus (strain MIT 9303): queC, 7-cyano-7-deazaguanine synthase (A2CDY7; physiological direction left-to-right; by sequence model)
- Prochlorococcus marinus (strain MIT 9312): queC, 7-cyano-7-deazaguanine synthase (Q317V0; physiological direction left-to-right; by sequence model)
- Prochlorococcus marinus (strain MIT 9313): queC, 7-cyano-7-deazaguanine synthase (Q7V3W6; physiological direction left-to-right; by sequence model)
- Prochlorococcus marinus (strain MIT 9515): queC, 7-cyano-7-deazaguanine synthase (A2BZ78; physiological direction left-to-right; by sequence model)
- Prochlorococcus marinus (strain NATL1A): queC, 7-cyano-7-deazaguanine synthase (A2C5G1; physiological direction left-to-right; by sequence model)
- Prochlorococcus marinus (strain NATL2A): queC, 7-cyano-7-deazaguanine synthase (Q46I95; physiological direction left-to-right; by sequence model)
- Prochlorococcus marinus (strain SARG / CCMP1375 / SS120): queC, 7-cyano-7-deazaguanine synthase (Q7V9H8; physiological direction left-to-right; by sequence model)
- Prochlorococcus marinus subsp. pastoris (strain CCMP1986 / NIES-2087 / MED4): queC, 7-cyano-7-deazaguanine synthase (Q7UZH5; physiological direction left-to-right; by sequence model)
- Prosthecochloris aestuarii (strain DSM 271 / SK 413): queC, 7-cyano-7-deazaguanine synthase (B4S6H3; physiological direction left-to-right; by sequence model)
- Proteus mirabilis (strain HI4320): queC, 7-cyano-7-deazaguanine synthase (B4EU60; physiological direction left-to-right; by sequence model)
- Pseudoalteromonas atlantica (strain T6c / ATCC BAA-1087): queC, 7-cyano-7-deazaguanine synthase (Q15RL9; physiological direction left-to-right; by sequence model)
- Pseudoalteromonas translucida (strain TAC 125): queC, 7-cyano-7-deazaguanine synthase (Q3IKE8; physiological direction left-to-right; by sequence model)
- Pseudomonas aeruginosa (strain ATCC 15692 / DSM 22644 / CIP 104116 / JCM 14847 / LMG 12228 / 1C / PRS 101 / PAO1): queC, 7-cyano-7-deazaguanine synthase (Q9I4Z2; physiological direction left-to-right; by sequence model)
- Pseudomonas aeruginosa (strain LESB58): queC, 7-cyano-7-deazaguanine synthase (B7UXV6; physiological direction left-to-right; by sequence model)
- Pseudomonas aeruginosa (strain UCBPP-PA14): queC, 7-cyano-7-deazaguanine synthase (Q02ID8; physiological direction left-to-right; by sequence model)
- Pseudomonas entomophila (strain DSM 28517 / CCUG 61470 / CECT 7985 / L48): queC, 7-cyano-7-deazaguanine synthase (Q1I6F8; physiological direction left-to-right; by sequence model)
- Pseudomonas fluorescens (strain ATCC BAA-477 / NRRL B-23932 / Pf-5): queC2, 7-cyano-7-deazaguanine synthase 2 (Q4K6M3; physiological direction left-to-right; by sequence model); queC1, 7-cyano-7-deazaguanine synthase 1 (Q4K7E8; physiological direction left-to-right; by sequence model)
- Pseudomonas fluorescens (strain Pf0-1): queC, 7-cyano-7-deazaguanine synthase (Q3K7W9; physiological direction left-to-right; by sequence model)
- Pseudomonas fluorescens (strain SBW25): queC, 7-cyano-7-deazaguanine synthase (C3JYR8; physiological direction left-to-right; by sequence model)
- Pseudomonas paraeruginosa (strain DSM 24068 / PA7) (Pseudomonas aeruginosa (strain PA7)): queC, 7-cyano-7-deazaguanine synthase (A6V9Z6; physiological direction left-to-right; by sequence model)
